alpha-L-Rhamnosyl-(1->3)-alpha-D-galactosyl-diphosphoundecaprenol (cpd17944) in ModelSEED biochemistry

formula C67H110O16P2, charge -2; SMILES CC(C)=CCC/C(C)=C/CC/C(C)=C/CC/C(C)=C\CC/C(C)=C\CC/C(C)=C\CC/C(C)=C\CC/C(C)=C\CC/C(C)=C\CC/C(C)=C\CC/C(C)=C\COP(=O)([O-])OP(=O)([O-])O[C@H]1O[C@H](CO)[C@H](O)[C@H](O[C@@H]2O[C@@H](C)[C@H](O)[C@@H](O)[C@H]2O)[C@H]1O; InChIKey NIIZNTCKIIHQLM-PQZFNBIFSA-L

Synonyms: L-rhamnosyl-D-galactose-1-diphospholipid; alpha-L-Rha-(1->3)-alpha-D-Gal-PP-Und; alpha-L-rhamnopyranosyl-(1->3)-alpha-D-galactopyranosyl-diphospholipid; alpha-L-rhamnopyranosyl-(1->3)-alpha-D-galactopyranosyl-diphosphoundecaprenol; alpha-L-rhamnosyl-(1->3)-alpha-D-galactosyl-1-diphospho-di-trans,octa-cis-undecaprenol

KEGG C17959; MetaCyc CPD-23728; ChEBI 167467

Formed in:
- dTDP-rhamnose + alpha-D-Galactosyl-diphosphoundecaprenol <=> H+ + dTDP + alpha-L-Rhamnosyl-(1->3)-alpha-D-galactosyl-diphosphoundecaprenol (rxn14115, EC 2.4.1.-)
Consumed in:
- GDP-mannose + alpha-L-Rhamnosyl-(1->3)-alpha-D-galactosyl-diphosphoundecaprenol <=> GDP + H+ + D-Mannosyl-L-rhamnosyl-D-galactose-1-diphospholipid (rxn13955, EC 2.4.1.-)
- GDP-mannose + alpha-L-Rhamnosyl-(1->3)-alpha-D-galactosyl-diphosphoundecaprenol <=> GDP + H+ + beta-D-Man-(1->4)-alpha-L-Rha-(1->3)-alpha-D-Gal-diphospho-di-trans,octa-cis-undecaprenol (rxn56207)
- UDP-glucose + alpha-L-Rhamnosyl-(1->3)-alpha-D-galactosyl-diphosphoundecaprenol <=> UDP + H+ + alpha-D-Glu-(1->4)-alpha-L-Rha-(1->3)-alpha-D-Gal-PP-Und (rxn60002)